Organism: Homo sapiens
Source: HumanCyc 17.1

Steps:
1. H2O + 2'-deoxyadenosine => ammonia + 2'-deoxyinosine (EC 3.5.4.4)
   enzyme: Adenosine deaminase, encoded by ADA. Note: This enzyme activity is composed of two isozymes ADA1 and ADA2. The physiological role of ADA2 is unknown, although it is secreted by stimulated monocytes and has been identified as a member of a new class of ADA-related growth factors [PMID 16542154, 15926889]. ADA1 has been purified from human liver and characterized. It was found to bind to and co-purify with dipeptidyl peptidase IV (ADA-binding protein, EC 3.4.14.5) [PMID 12381379]. Dipeptidyl peptidase IV is an integral type II membrane glycoprotein that is located on some cell surfaces and is also found in soluble form in serum. It acts as a receptor for adenosine deaminase and can mediate signaling and proliferation of T-lymphocytes (in [PMID 15213224]). Adenosine deaminase has also been purified from human leukemic granulocytes and characterized [PMID 6947796]. The human liver enzyme was determined to be monomeric by gel filtration chromatography and SDS-PAGE [PMID 12381379]. An inherited deficiency of this enzyme is the major metabolic cause of severe combined immunodeficiency disease (reviewed in [PMID 16176880]). The crystal structure of the bovine enzyme has been determined [PMID 12554940]. Specific inhibitors of malarial parasite adenosine deaminase that do not inhibit human deaminase have been developed and are of interest in antimalarial drug development [PMID 17488013].
2. phosphate + 2'-deoxyinosine <=> 2'-deoxy-α-D-ribose 1-phosphate + hypoxanthine (EC 2.4.2.1)
   enzyme: deoxyinosine phosphorylase, encoded by PNP
3. phosphate + 2'-deoxyguanosine <=> 2'-deoxy-α-D-ribose 1-phosphate + guanine (EC 2.4.2.1)
   enzyme: deoxyguanosine phosphorylase, encoded by PNP
4. phosphate + 2'-deoxyadenosine <=> 2'-deoxy-α-D-ribose 1-phosphate + adenine (EC 2.4.2.1)
   no enzyme is linked to this step in the database
   follows step 2

Genes (2): ADA, PNP

This is the pathway purine deoxyribonucleosides degradation

Identifier: PWY-7179
Pathway class: Purine Nucleotide Degradation
